arnt (ZFIN:ZDB-GENE-060126-7)
Organism: Danio rerio
Type: Gene Ontology causal activity model

Annotated activities:
- arnt acts causally upstream of or within response to xenobiotic stimulus [physical interaction: PMID 16306231]
- arnt acts causally upstream of or within positive regulation of DNA-templated transcription [physical interaction: PMID 16306231]
- arnt acts causally upstream of or within response to toxic substance [mutant phenotype: PMID 16936225]
- arnt has sequence-specific DNA binding [physical interaction: PMID 16306231]